A compound

Properties
  Formula: C21H22O5
  Exact mass: 354.1467
  Mol weight: 354.40

Reactions
  Bergamottin <=> this compound (R12876)
  this compound <=> 6',7'-Dihydroxybergamottin (R12883)

Pathways
  Biosynthesis of various plant secondary metabolites (map00999)

This compound is Epoxybergamottin.
KEGG compound C22153

Cross-references
  PubChem: 405226344
  ChEBI: 171796
